(-)-endo-alpha-bergamotene synthase [(2Z,6Z)-farnesyl diphosphate cyclizing]
Rhea reaction RHEA:30471

Enzyme classification: EC 4.2.3.54, (-)-endo-alpha-bergamotene synthase [(2Z,6Z)-farnesyl diphosphate cyclizing]
Equation: (2Z,6Z)-farnesyl diphosphate = (1S,5S,6S)-alpha-bergamotene + diphosphate
Left side:
- (2Z,6Z)-farnesyl diphosphate [2-cis,6-cis-farnesyl diphosphate(3−)]: CHEBI:60374; formula C15H25O7P2, charge -3; SMILES CC(C)=CCC/C(C)=C\CC/C(C)=C\COP(=O)([O-])OP(=O)([O-])[O-]
Right side:
- (1S,5S,6S)-alpha-bergamotene [(−)-endo-α-bergamotene]: CHEBI:61679; formula C15H24, charge 0; SMILES CC(C)=CCC[C@@]1(C)[C@H]2CC=C(C)[C@@H]1C2
- diphosphate [diphosphate(3−)]: CHEBI:33019; formula HO7P2, charge -3; SMILES O=P([O-])([O-])OP(=O)([O-])O
Reaction SMILES (left to right): CC(C)=CCC/C(C)=C\CC/C(C)=C\COP(=O)([O-])OP(=O)([O-])[O-]>>CC(C)=CCC[C@@]1(C)[C@H]2CC=C(C)[C@@H]1C2.O=P([O-])([O-])OP(=O)([O-])O
Status: approved, chemically balanced.
Gene Ontology function: GO:0102060 endo-alpha-bergamotene synthase activity
Cross-references: MetaCyc RXN-10482; KEGG R09607

Enzymes curated in Swiss-Prot (4 proteins, 3 organisms):
- Solanum habrochaites (Wild tomato) (Lycopersicon hirsutum): SBS, Santalene and bergamotene synthase, chloroplastic (B8XA41; experimental; PMID:19155349); TPS17, Terpene synthase 17 (G8H5N0; physiological direction left-to-right; experimental; PMID:21818683)
- Solanum lycopersicum (Tomato) (Lycopersicon esculentum): TPS17, Terpene synthase 17 (G5CV52; physiological direction left-to-right; experimental; PMID:21818683)
- Zea mays (Maize): TPS5A, Sesquithujene synthase A (Q6JD70; physiological direction left-to-right; experimental; PMID:15075399, PMID:25940560)

Literature: PMID:19155349
